N-acetylmuramate degradation in Pectobacterium atrosepticum (strain SCRI 1043 / ATCC BAA-672) (Erwinia carotovora subsp. atroseptica)

Class: Amino-sugar metabolism

Member: N-acetylmuramic acid 6-phosphate etherase, gene murQ (ECA3262), UniProt Q6D234, EC 4.2.1.126
  N-acetyl-D-muramate 6-phosphate + H2O = N-acetyl-D-glucosamine 6-phosphate + (R)-lactate [RHEA:26410]
  Function: Specifically catalyzes the cleavage of the D-lactyl ether substituent of MurNAc 6-phosphate, producing GlcNAc 6-phosphate and D-lactate. Together with AnmK, is also required for the utilization of anhydro-N-acetylmuramic acid (anhMurNAc) either imported from the medium or derived from its own cell wall murein, and thus plays a role in cell wall recycling.
  Evidence for the pathway: by sequence model
